Organism: Saccharomyces cerevisiae S288c
Source: YEASTRACT+
Targets: 304 genes: 7 with DNA binding evidence, 299 with expression evidence, 2 with both
Sign: positive means that the factor raises the gene's expression

Chip-on-chip (direct evidence; Harbison 2004, PMID 15343339). Strain S288c. Condition: YPD medium; mid-log phase. Genes bound (7):
YBR137W, APE3, ARB1, PHM8, FUR1, MEC3, GUF1

Microarray analysis - wt vs TF mutant (indirect evidence; Reimand 2010, PMID 20385592). Strain S288c. Condition: YPD medium; mid-log phase. Genes negatively regulated (1):
MMS4

Microarray analysis - wt vs TF mutant (indirect evidence; Reimand 2010, PMID 20385592). Strain S288c. Condition: YPD medium; mid-log phase. Genes positively regulated (1):
YML094C-A

Microarray analysis - WT vs TF Deletion (indirect evidence; Reimand 2010, PMID 20385592). Strain BY4741; S288C; R1158. Condition: Standard YPD conditions Dataset ewxtracted from The Longhorn Array Database (LAD). Transcription factor gene deletion. Genes positively regulated (166):
YBR089W, YBR137W, SUP45, SLI15, FYV5, PGS1, YCR018C-A, YCR099C, AAD4, RPL35B, PCL2, YFH1, RPL13A, BRE1, LHP1, YDL050C, RPN4, YDR034C-A, AIM7, PAA1, SSS1, DOP1, TAF12, HMO1, UBC1,
ATC1, HTB1, CIA1, MSW1, RNH202, RRP45, FCF1, YDR340W, MRP1, SIZ1, RRP17, KRE2, PRE1, CHZ1, YPT31, RPL34A, VHR2, UBC6, GLC7, YER138W-A, SPT15, GYP8, RPS26A, ARI1, NSA1,
YGR018C, THG1, TIM21, YGR035C, TWF1, SRB5, YGR122C-A, PHB1, CLC1, YGR219W, YGR228W, SBP1, RPS20, ARG4, DYS1, LRP1, LSM12, FUR1, YHR145C, CRP1, TPM2, RHO3, UTP25, SEC28, YIL060W,
RPL34B, EMC5, DSN1, YAP5, BUD19, ERG20, LSM1, ALB1, GZF3, MRX12, SUI2, NNF1, BAT2, URA1, RPS27A, DBR1, SHE2, SRP21, OAC1, VPH2, KTI12, YKL063C, TFA1, MRT4, MTD1,
UBI4, SED5, MLO50, YLR198C, HAP1, YLR269C, RPL38, YLR334C, REH1, BER1, URA4, GIM5, UTP14, RPS1B, CDC5, MSN2, YMR046W-A, MOT3, ABF2, SAS2, FDO1, TIF34, YMR158C-A, YMR193C-A, CLN1,
DML1, RPS10B, TIF11, YMR290W-A, YMR321C, YNL303W, SSU72, IPI3, OCA1, RPC34, DBP6, NOP8, RIB4, HRP1, YOL106W, YOL013W-A, HIR2, WHI2, SGO1, UFE1, YOR277C, RPS10A, YOR342C, SCP1, NDD1,
SAM4, TFB2, IDI1, PEX25, SWI1, YPR002C-A, KRE6, ERP2, YBL107W-A, YBL028C, SLM4, TEC1, TAD2, YDR365W-B, YPL257W-B, YHR214C-B

Microarray analysis - WT vs TF Deletion (indirect evidence; Reimand 2010, PMID 20385592). Strain BY4741; S288C; R1158. Condition: Standard YPD conditions Dataset ewxtracted from The Longhorn Array Database (LAD). Transcription factor gene deletion. Genes negatively regulated (131):
PHO5, AGP2, FTH1, SAF1, YBR287W, HSP30, SNT1, ATG15, CYK3, NDE2, STP4, PST1, SEC5, PCF11, PRP28, YDR271C, YDR278C, PHM6, ZIP1, CAD1, YDR455C, TOM1, PHO8, KRE29, YFR057W,
ZRT1, EDC1, YGL185C, ALG2, TFC4, CAF130, TPO2, YGR139W, YGR151C, AZR1, RIE1, DUR3, ARO9, PHO12, CSS1, GAT4, NRE1, ROQ1, YJL017W, YJR020W, HOC1, LIH1, DAN1, YLL067C, FRE8,
OSW2, XYL2, YPS3, YLR184W, BNA5, YLR232W, YLR255C, BOP2, RSO55, YLR297W, CDA2, CDC25, MID2, YLR374C, STP3, PUN1, YLR415C, YLR416C, YLR428C, FMP27, PML39, SPO20, MSS1, RCH1, YMR103C,
YPK2, NDE1, GTO3, YNL338W, YGP1, YNL033W, YNL019C, ARE2, YNR066C, MAN2, YNR077C, FRE7, ARG8, RRI2, ATG34, THP1, COQ10, IZH2, YOR024W, HMS1, YOR072W, HRK1, YOR268C, MPD1, YOR314W,
FRE3, FRE5, HFI1, MMT2, GUP2, MF(ALPHA)1, YPL114W, CQD1, YPL077C, ARL3, ISM1, SKS1, IRC15, HST2, CIP1, MCM4, YPR027C, HOB2, TOM5, FRT2, DRS2, DFP2, YAT1, PHO11, FUI1,
GPI18, UGA2, FUR4, ECM2, PRY3, LOH1

Regulon: URC2 regulon
Systematic name: YDR520C
Product: Urc2p
